Thymidine phosphorylase (gene TYMP, UniProt P19971, HMDBP03818, locus 22q13.33); also called Gliostatin, PD-ECGF, Platelet-derived endothelial cell growth factor, TP, TdRPase

Organism: Homo sapiens
Type: enzyme
EC: 2.4.2.4
General function: Involved in transferase activity, transferring glycosyl groups
Specific function: May have a role in maintaining the integrity of the blood vessels. Has growth promoting activity on endothelial cells, angiogenic activity in vivo and chemotactic activity on endothelial cells in vitro. Catalyzes the reversible phosphorolysis of thymidine. The produced molecules are then utilized as carbon and energy sources or in the rescue of pyrimidine bases for nucleotide synthesis.
Domains: Glycos_trans_3N (PF02885), Glycos_transf_3 (PF00591), PYNP_C (PF07831)

Reactions
reaction R01570 (experimental data)
reaction R02484 (experimental data)
reaction R08222 (experimental data)
reaction R08230 (experimental data)

Associated metabolites
Floxuridine (PMID 6237613, 12451471, 11410777); Cidofovir (PMID 19844936); Trifluridine (PMID 15571283, 14719072, 18798063, 16902987, 17179993, 6010427); Fluorouracil (PMID 21332317); Capecitabine (PMID 11291832, 11587492, 12481438, 10630095, 11081570, 12866042, 10755317, 15132128, 15134221, 16926630, 15763604); Thymidine; Phosphate; Thymine; Deoxyribose 1-phosphate; Deoxyuridine; Uracil; 5'-Deoxy-5-fluorouridine; 5-Deoxyribose-1-phosphate

Pathways
Beta Ureidopropionase Deficiency (SMP00172); Bladder cancer (map05219); Capecitabine Action Pathway (SMP00469); Capecitabine Metabolism Pathway (SMP00607); Dihydropyrimidinase Deficiency (SMP00178); Drug metabolism - other enzymes (map00983); dTMP biosynthesis via salvage pathway; MNGIE (Mitochondrial Neurogastrointestinal Encephalopathy) (SMP00202); Pyrimidine metabolism (map00240); Pyrimidine metabolism (map00240); UMP Synthase Deficiency (Orotic Aciduria) (SMP00219)

Gene Ontology
Biological process: mitochondrial genome maintenance; chemotaxis; pyrimidine nucleotide metabolic process; pyrimidine nucleoside salvage; angiogenesis; DNA replication; cell differentiation; pyrimidine nucleoside catabolic process; pyrimidine nucleobase metabolic process
Cellular component: cytosol
Function: pyrimidine-nucleoside phosphorylase activity; transferase activity, transferring pentosyl groups; transferase activity, transferring glycosyl groups; transferase activity; catalytic activity
Molecular function: phosphorylase activity; platelet-derived growth factor receptor binding; pyrimidine-nucleoside phosphorylase activity; thymidine phosphorylase activity
Process: nucleobase, nucleoside, nucleotide and nucleic acid metabolic process; nucleobase, nucleoside and nucleotide metabolic process; cellular nitrogen compound metabolic process; nitrogen compound metabolic process; metabolic process; nucleobase metabolic process; pyrimidine nucleoside metabolic process; cellular metabolic process; cellular aromatic compound metabolic process; nucleoside metabolic process; pyrimidine base metabolic process

References
PMID 15489334, PMID 10591208, PMID 2467210, PMID 1580101, PMID 1570012, PMID 1400349, PMID 1590793, PMID 9924029, PMID 12177387